MNXR167297: reaction in the MetaNetX namespace

Reaction: (5Z,8Z,11Z,14Z)-eicosatetraenoyl-CoA (MNXM1104493) + 1-(9Z-octadecenoyl)-sn-glycero-3-phospho-L-serine (MNXM32944) = CoA (MNXM727276) + 1-(9Z-octadecenoyl)-2-(5Z,8Z,11Z,14Z-eicosatetraenoyl)-sn-glycero-3-phospho-L-serine (MNXM78812)
Mass and charge balanced.
Compounds:
- (5Z,8Z,11Z,14Z)-eicosatetraenoyl-CoA (MNXM1104493; chebi:57368), C41H62N7O17P3S, charge -4, SMILES CCCCC/C=C\C/C=C\C/C=C\C/C=C\CCCC(=O)SCCNC(=O)CCNC(=O)[C@H](O)C(C)(C)COP(=O)([O-])OP(=O)([O-])OC[C@H]1O[C@@H](N2C=NC3=C2N=CN=C3N)[C@H](O)[C@@H]1OP(=O)([O-])[O-]
- 1-(9Z-octadecenoyl)-sn-glycero-3-phospho-L-serine (MNXM32944; chebi:74617), C24H45NO9P, charge -1, SMILES CCCCCCCC/C=C\CCCCCCCC(=O)OC[C@@H](O)COP(=O)([O-])OC[C@H]([NH3+])C(=O)[O-]
- CoA (MNXM727276; chebi:57287), C21H32N7O16P3S, charge -4, SMILES CC(C)(COP(=O)([O-])OP(=O)([O-])OC[C@H]1O[C@@H](N2C=NC3=C2N=CN=C3N)[C@H](O)[C@@H]1OP(=O)([O-])[O-])[C@@H](O)C(=O)NCCC(=O)NCCS
- 1-(9Z-octadecenoyl)-2-(5Z,8Z,11Z,14Z-eicosatetraenoyl)-sn-glycero-3-phospho-L-serine (MNXM78812; chebi:74897), C44H75NO10P, charge -1, SMILES CCCCC/C=C\C/C=C\C/C=C\C/C=C\CCCC(=O)O[C@H](COC(=O)CCCCCCC/C=C\CCCCCCCC)COP(=O)([O-])OC[C@H]([NH3+])C(=O)[O-]

The same reaction in each source database:
- Rhea 37379: 1-(9Z-octadecenoyl)-sn-glycero-3-phospho-L-serine + (5Z,8Z,11Z,14Z)-eicosatetraenoyl-CoA = 1-(9Z-octadecenoyl)-2-(5Z,8Z,11Z,14Z-eicosatetraenoyl)-sn-glycero-3-phospho-L-serine + CoA
